MNXR97917: Electrode Cytochrome interaction - Anode (Electrons Out)

Reaction: Outer Membrane Cytochrome c reduced (high potential) + Anode (oxidized) = Outer Membrane Cytochrome c type oxidized (high potential) + Anode (reduced)
Not balanced or not checked.
Compounds:
- Outer Membrane Cytochrome c reduced (high potential) (MNXM146424; biggM:omchr)
- Anode (oxidized) (MNXM148081; biggM:elao)
- Outer Membrane Cytochrome c type oxidized (high potential) (MNXM146425; biggM:omcho)
- Anode (reduced) (MNXM148080; biggM:elar)

The same reaction in each source database:
- BiGG ELCYTO (Electrode Cytochrome interaction - Anode (Electrons Out)): Anode  (reduced) + Outer Membrane Cytochrome c type oxidized (high potential) = Anode (oxidized) + Outer Membrane Cytochrome c reduced (high potential)
